Kinase or kinase group: PKC beta
Species: Homo sapiens
Database: Phospho.ELM

Substrates and sites (7):
- RPS6KB2 (ribosomal protein S6 kinase B2): S473 PIRPPSGTKKSKRGRGRPGR; PMID 12529391
- KCNC4 (potassium voltage-gated channel subfamily C member 4): S8 MISSVCVSSYRGRKSGNK; S9 MISSVCVSSYRGRKSGNKP; S15 VCVSSYRGRKSGNKPPSKTCL; S21 RGRKSGNKPPSKTCLKEEMAK; PMID 9649584
- LMNB1 (lamin B1): S395 EERLKLSPSPSSRVTVSRASS; S405 SSRVTVSRASSSRSVRTTRGK; PMID 8463284, 8034666
- ITGB2 (integrin subunit beta 2): S745 YRRFEKEKLKSQWNNDNPLFK; PMID 11700305
- TOP2A (DNA topoisomerase II alpha): T1343 DEDFSDFDEKTDDEDFVPSDA; PMID 7499337
- FUS (FUS DNA/RNA binding protein): S257 GRGGRGGMGGSDRGGFNKFGG; PMID 10913197
- ATF2 (activating transcription factor 2): S322 AHTTPQTQSTSGRRRRAANED; S349 KFLERNRAAASRCRQKRKVWV; PMID 1661585
